HMGB2
Organism: Homo sapiens
Identifier: P26583
Protein name: High mobility group protein B2

Regulation collected from pathway and interaction resources:
1. GZMA (Granzyme A) inhibits HMGB2 [HINT, HPRD, HPRD-phos, SPIKE; PMID 11909973, 17008916, 16189514]
2. CSNK1A1 (Casein kinase I isoform alpha) acts on HMGB2 [HPRD, PhosphoPoint, SPIKE; PMID 12062430]
3. PRKDC (DNA-dependent protein kinase catalytic subunit) acts on HMGB2 [HPRD, PhosphoPoint; PMID 9722660]
4. E2F4 (Transcription factor E2F4) regulates transcription of HMGB2 [ENCODE-proximal, HTRIdb, PAZAR, ReMap, DoRothEA confidence B; PMID 17531812]
5. FOXP3 (Forkhead box protein P3) regulates transcription of HMGB2 [HTRIdb; PMID 20554955]
6. hsa-miR-127-5p targets the mRNA of HMGB2 [miRTarBase; PMID 32391592]
7. hsa-miR-23a-3p targets the mRNA of HMGB2 [miRTarBase; PMID 23986579]
8. hsa-miR-23b-3p targets the mRNA of HMGB2 [miRTarBase; PMID 25996293]
9. hsa-miR-490 targets the mRNA of HMGB2 [miRTarBase; PMID 36445573]
10. Cleavage at Lys65 by GZMA [HPRD; PMID 11909973]
11. Binding partners, no direction known: ANP32A [Cui2007, Wang]; APEX1 [HPRD, SPIKE; PMID 12524539, 16189514]; H1-5 [Cui2007, Wang]; HMGB1 [Cui2007, Wang]; MIEN1 [HINT, IntAct; PMID 31694235, 32867128, 29721183]; NOP53 [HINT, IntAct; PMID 31694235, 32867128]; PKNOX1 [HuRI, IntAct; PMID 31515488, 32296183]; SET [Cui2007, HPRD, SPIKE, Wang; PMID 11909973, 16189514]; TP53 [HPRD, SPIKE; PMID 11748232, 16713569]; ZNF428 [HINT, IntAct; PMID 31694235, 32867128, 29721183]

Intercellular roles and location: ecm, extracellular, intracellular, ligand, secreted
NetPath pathways: Androgen receptor (AR)